Gene cluster studied by experiment.
Organism: Ralstonia solanacearum
Genome: AF417111, 170-3605
Loci: pheC-euxT
Evidence: clone and expression, enzyme activity assay
PMID: 12795379

Genes in order:

pehC, 170-2209 (+): CAZyme, GH28
exuT, 2286-3605 (+): transporter, TC 2.A.1.14.2

Name of this entry: pectin degradation locus of Ralstonia solanacearum (PUL0412).